# rezorstobart
Type: antibody

Targets:
1. killer cell lectin like receptor B1 (CD161) (antibody, binding; pKd 9.8; monkey)
2. killer cell lectin like receptor B1 (CD161) [KLRB1] (antibody, binding; pKd 9.1; human)
3. killer cell lectin like receptor B1 (CD161) [KLRB1] (antibody, inhibition; pIC50 9.0; human)